Organism: Saccharomyces cerevisiae
Source: iPTMnet
Note: the organism is that of the substrates

Substrates (phosphorylation sites) (1):
- PDA1 (pyruvate dehydrogenase (acetyl-transferring) subunit E1 alpha): S313 (UniProt); PMID 15665377

Enzyme: PDK1
